2-hydroxycyclohepta-1,4,6-triene-1-carboxyl-CoA (cpd34745) in ModelSEED biochemistry

formula C29H38N7O18P3S, charge -4, mass 897.637; SMILES CC(C)(COP(=O)([O-])OP(=O)([O-])OC[C@H]1O[C@@H](n2cnc3c(N)ncnc32)[C@H](O)[C@@H]1OP(=O)([O-])[O-])[C@@H](O)C(=O)NCCC(=O)NCCSC(=O)C1=CC=CCCC1=O; InChIKey KFHMSTKXRWKERQ-SXQYHYLKSA-J

MetaCyc CPD0-2558

Formed in:
- 3-Oxo-5,6-dehydrosuberyl-CoA semialdehyde => H2O + 2-hydroxycyclohepta-1,4,6-triene-1-carboxyl-CoA (rxn42803)
Consumed in:
- H2O + 2-hydroxycyclohepta-1,4,6-triene-1-carboxyl-CoA <=> CoA + H+ + 2-hydroxycyclohepta-1,4,6-triene-1-carboxylate (rxn45018)